MNXR143439: UDP glucosyltransferase diglucosyl

Reaction: 200 UDP + Diglucosyl 1 2 diacylglycerol = 200 UDP-alpha-D-glucose + 1 2 diacylglycerol
Not balanced or not checked.
Compounds:
- UDP (MNXM1102128; chebi:58223), C9H11N2O12P2, charge -3, SMILES O=C1C=CN([C@@H]2O[C@H](COP(=O)([O-])OP(=O)([O-])[O-])[C@@H](O)[C@H]2O)C(=O)N1
- Diglucosyl 1 2 diacylglycerol (MNXM162834; biggM:d12dg_BS)
- UDP-alpha-D-glucose (MNXM1364019; chebi:58885), C15H22N2O17P2, charge -2, SMILES O=C1C=CN([C@@H]2O[C@H](COP(=O)([O-])OP(=O)([O-])O[C@H]3O[C@H](CO)[C@@H](O)[C@H](O)[C@H]3O)[C@@H](O)[C@H]2O)C(=O)N1
- 1 2 diacylglycerol (MNXM162881; biggM:12dgr_BS)

The same reaction in each source database:
- BiGG UGT_BS (UDP glucosyltransferase diglucosyl): 2 H+ + 2 UDP C9H11N2O12P2 + 0.01 Diglucosyl 1 2 diacylglycerol C4636H8672O1500 = 2 UDPglucose + 0.01 1 2 diacylglycerol C3436H6672O500
